Drug group: Benzamide type antiemetic
KEGG drug group DG01783
Also called: Sulpiride type antiemetic

## Class
- Gastrointestinal agent
- DG01762  Antiemetic

## Members
- Metoclopramide
- D00726  Metoclopramide (JP18/INN)  <JP>
- D02213  Metoclopramide hydrochloride (JAN)  <JP>
- D05008  Metoclopramide hydrochloride (USP)  <US>
- D07101  Bromopride (INN)
- Alizapride
- D07102  Alizapride (INN)
- D07563  Alizapride hydrochloride
- Clebopride
- D03534  Clebopride (USAN)
- D01742  Clebopride malate (JP18)
- Cinitapride
- D07700  Cinitapride (INN)
- D07701  Cinitapride tartrate
- Trimethobenzamide
- D08643  Trimethobenzamide (INN)
- D02733  Trimethobenzamide hydrochloride (USP)  <US>
- D03060  Batanopride hydrochloride (USAN)
- D03662  Dazopride fumarate (USAN)
- D05348  Pancopride (USAN/INN)
- D06353  Zacopride hydrochloride (USAN)
- D06396  Renzapride (INN)
